MNXR207120: reaction in the MetaNetX namespace

Reaction: CO2 + acyl carrier protein + 3-Oxotetradecanoyl-ACP = Dodecanoyl-ACP (n-C12:0ACP) + Malonyl-[acyl-carrier protein]
Not balanced or not checked.

The same reaction in each source database:
- VMH r0713: h + Dodecanoyl-ACP (n-C12:0ACP) + Malonyl-[acyl-carrier protein] => Carbon dioxide + acyl carrier protein + 3-Oxotetradecanoyl-ACP
